Automatic matches of the figure's words to Homo sapiens gene names (unchecked): EGF, EGFR, APC, CTNNB1, BMP1
Automatic matches of the figure's words to Mus musculus gene names (unchecked): Egf, Egfr, Apc, Ctnnb1, Bmp1

Caption: Overview of the signaling pathways involved in periostin-induced metastasis. a Periostin via cross-talk between integrin and EGFR activates the PI3K/Akt signaling pathways and increases MMP-9, vimentin, fibronectin, and N-cadherin. So it affects EMT and increases invasion and metastasis. b Periostin promotes angiogenesis, cell survival, invasion, and metastasis by activating the Akt/PKB signaling pathways. c Periostin activates the ß-catenin dependent pathway by inducing wnt binding to its receptors, resulting in csc self-renewal and metastasis. d The binding of periostin to its receptor activates the NF-ƙB pathway, inducing IL-6 and IL-8 transcription and, ultimately, csc self-renewal and metastasis. e As a result of periostin's interaction with BMP-1, which increased the proteolytic activity of LOX, collagen cross-linking and ECM stiffness are enhanced, resulting in metastasis
Paper: Periostin: biology and function in cancer. Shima Dorafshan, et al. Cancer Cell Int. 2022;22:315. PMC9555118, F3
Pathway figure: Periostin: biology and function in cancer
